Reduction, Angiogenesis leads to Increase, Hemopericardium
Key event relationship 3683, AOP-Wiki
Upstream event: Reduction, Angiogenesis
Downstream event: Increase, Hemopericardium

Part of:
- Peroxisome proliferator-activated receptor alpha activation leading to early life stage mortality via reduced vascular endothelial growth factor (AOP 614)